# Phox2b (paired-like homeobox 2b)

Organism: Mus musculus
Source: TRRUST v2
Content: regulatory links found by sentence-based text mining and checked by hand

Activated targets (5):
- Dbh (dopamine beta hydroxylase): PMID 9798905
- Fos (Fos proto-oncogene, AP-1 transcription factor subunit): PMID 10395798
- Gata2 (GATA binding protein 2): PMID 15329349
- Gata3 (GATA binding protein 3): PMID 15329349
- Tlx2 (T cell leukemia, homeobox 2): PMID 16402914
